ethene biosynthesis III (microbes)

Source: MetaCyc pathway diagram

Processes:
1. 2 Fe2+ + 2 O2 => 2 superoxide + 2 Fe3+
2. 2 H+ + 2 superoxide => hydrogen peroxide + O2
   catalysed by: SodC [extracellular region] (needs or is activated by Cu2+ [extracellular region]) (inhibited by cyanide [extracellular region], diethyldithiocarbamate [extracellular region]); superoxide dismutase [Mn]; At5g51100 [chloroplast]; superoxide dismutase (Fe); EC-SOD; superoxide dismutase (Fe) [chloroplast]; superoxide dismutase (Cu-Zn); superoxide dismutase (Cu-Zn) [peroxisome]; superoxide dismutase (Mn) [mitochondrion]; superoxide dismutase [Cu-Zn]; SodB (needs or is activated by Fe3+) (inhibited by azide, hydrogen peroxide); superoxide dismutase (Cu-Zn) [chloroplast]; SodA (needs or is activated by Mn2+) (inhibited by azide); superoxide dismutase (Fe) (inhibited by Ni2+, hydrogen peroxide, azide, o-phenanthroline, cyanide, Ag+)
3. H+ + an Fe(II)-siderophore => Fe2+ + a siderophore
4. Fe2+ + hydrogen peroxide => OH- + Fe3+ + hydroxyl radical
5. a 2-oxo carboxylate + met <=> 4-(methylsulfanyl)-2-oxobutanoate + a proteinogenic amino acid
   catalysed by: MtnE; YbdL; TyrB (needs or is activated by PLP) (inhibited by carboxymethoxylamine, L-canaline); At3g19710
6. hydroxyl radical + 4-(methylsulfanyl)-2-oxobutanoate => ethene + methanethiol + 2 CO2
7. 2 an Fe(III)-siderophore + NADH => H+ + 2 an Fe(II)-siderophore + NAD+
   catalysed by: ferric chelate reductase; NADH:Fe(III)EDTA oxidoreductase

Identifier: PWY-6854
